6-hydroxynicotinate reductase
KEGG ortholog K20449
Symbol: hnr
EC: 1.3.7.1

Reactions catalysed
* 6-Hydroxynicotinate + Reduced ferredoxin <=> 6-Oxo-1,4,5,6-tetrahydronicotinate + Oxidized ferredoxin (R03164)

Pathways
* Nicotinate and nicotinamide metabolism (map00760)
* Microbial metabolism in diverse environments (map01120)

Functional classification
* Enzymes > 1. Oxidoreductases > 1.3  Acting on the CH-CH group of donors > 1.3.7  With an iron-sulfur protein as acceptor > 1.3.7.1  6-hydroxynicotinate reductase

Cross-references
* COG: COG1146
* GO: 0047595

References
* Alhapel A et al. Molecular and functional analysis of nicotinate catabolism in Eubacterium barkeri. Proc Natl Acad Sci U S A 103:12341-6 (2006) doi:10.1073/pnas.0601635103
